A drug group

[Class]
  Hormonal agent

This drug group is Prostaglandin derivative.
KEGG drug group DG01961

[Members]
  Prostaglandin E1 derivative
  D00419  Misoprostol (JAN/USP/INN)  <JP/US>
  DG01271  Limaprost
  D02722  Limaprost (INN)
  D02860  Limaprost alfadex (JP18)  <JP>
  DG00239  Alprostadil
  D00180  Alprostadil (JP18/USP/INN)  <JP/US>
  D02705  Alprostadil alfadex (JP18)  <JP>
  D02073  Gemeprost (JAN/USAN/INN)  <JP>
  D01869  Ornoprostil (JAN/INN)
  D02723  Ecraprost (USAN/INN)
  D03187  Butaprost (USAN/INN)
  D05732  Rioprostil (USAN/INN)
  Prostaglandin E2 derivative
  D01891  Enprostil (JAN/USAN/INN)
  DG00448  Dinoprostone
  D00079  Dinoprostone (JAN/USP/INN)  <JP/US>
  D03269  Dinoprostone betadex (JAN)
  D02725  Sulprostone (USAN/INN)
  Prostacycline derivative
  DG00157  Epoprostenol
  D00106  Epoprostenol (USAN/INN)
  D01337  Epoprostenol sodium (JAN/USAN)  <JP/US>
  DG00158  Iloprost
  D02721  Iloprost (USAN/INN)  <US>
  D08065  Iloprost tromethamine
  DG00160  Beraprost
  D02720  Beraprost (USAN)
  D01551  Beraprost sodium (JP18/USAN)  <JP>
  DG00161  Treprostinil
  D06213  Treprostinil (JAN/USAN/INN)  <JP/US>
  D08628  Treprostinil monosodium salt  <US>
  D10430  Treprostinil diolamine (USAN)  <US>
  D12005  Treprostinil palmitil (USAN/INN)
  D12629  Treprostinil phosphate (USAN)
  D01188  Pimilprost (JAN/INN)
  D02048  Clinprost (JAN/INN)
  D03522  Ciprostene calcium (USAN)
  Prostaglandin F derivative
  DG00447  Dinoprost
  D00081  Dinoprost (JP18/USAN/INN)  <JP>
  D01352  Dinoprost tromethamine (JAN/USP)
  DG00449  Carboprost
  D02343  Carboprost (USAN/INN)
  D00682  Carboprost tromethamine (USP)  <US>
  D03399  Carboprost methyl (USAN)
  D00356  Latanoprost (JAN/USP/INN)  <JP/US>
  DG01139  Unoprostone
  D08661  Unoprostone (INN)
  D01452  Isopropyl unoprostone (JAN)  <JP>
  DG03267  Bimatoprost
  D02724  Bimatoprost (JAN/USAN/INN)  <JP/US>
  D12599  Bimatoprost grenod (USAN)
  D01964  Travoprost (JAN/USP/INN)  <JP/US>
  D06274  Tafluprost (JAN/USAN/INN)  <JP/US>
  D10441  Latanoprostene bunod (USAN/INN)  <US>
  D02719  Rosaprostol (INN)
  D08591  Tiaprost (INN)
  D12617  Sepetaprost (JAN/INN)
